YOX1 (SGD:S000004489)
Organism: Saccharomyces cerevisiae S288C
Type: Gene Ontology causal activity model

Annotated activities:
- YOX1 has RNA polymerase II transcription regulatory region sequence-specific DNA binding [direct assay: PMID 20385087]
- YOX1 acts in negative regulation of transcription by RNA polymerase II (part of G1/S transition of mitotic cell cycle) [mutant phenotype: PMID 12464633]
- YOX1 has sequence-specific DNA binding [high throughput direct assay: PMID 19158363]
Other statements:
- YOX1 (located in chromatin) [direct assay: PMID 12464632]
- YOX1 (located in cytoplasm) [high throughput direct assay: PMID 22842922]
- YOX1 (located in nucleus) [direct assay: PMID 15282802]